A compound

Properties
- Formula: C7H7NOS
- Exact mass: 153.0248
- Mol weight: 153.20

Reactions
- Thiobenzamide + Oxygen + NADPH + H+ <=> this compound + NADP+ + H2O (R07836, EC 1.14.13.-)
- this compound + NADPH + H+ + Oxygen <=> Thiobenzamide S,S-dioxide + NADP+ + H2O (R07837, EC 1.14.13.-)

Pathways
- Aminobenzoate degradation (map00627)
- Microbial metabolism in diverse environments (map01120)

The compound described above: Thiobenzamide S-oxide
KEGG compound C16283

Cross-references
- CAS: 20199-04-6
- PubChem: 47205591
- ChEBI: 80420
- J-GLOBAL: J576.126C
